Type: small molecule
Organism: Homo sapiens

Targets:
[this small molecule] up-regulates Macropinosomes formation (phenotype) (indirect). PMID 29572236
[this small molecule] up-regulates the quantity of RPS6KC1 by binding. PMID 12077123
[this small molecule] up-regulates the activity of AKT2 by chemical activation. PMID 21779497
[this small molecule] up-regulates AKT3 by chemical activation. PMID 21779497
[this small molecule] up-regulates the activity of MAPKAP1 by chemical activation. PMID 26293922
[this small molecule] up-regulates the activity of PDPK1 by chemical activation. PMID 9094314, PMID 19951971
[this small molecule] up-regulates PLEKHG1 by chemical activation. PMID 21041639
[this small molecule] up-regulates the activity of WDR45 by chemical activation. PMID 28561066
[this small molecule] up-regulates the activity of WDR45B by chemical activation. PMID 28561066
[this small molecule] up-regulates WIPI1 by chemical activation. PMID 22082875
[this small molecule] up-regulates WIPI2 by chemical activation. PMID 22082875
[this small molecule] up-regulates ZFYVE1 by chemical activation. PMID 18725538
[this small molecule] up-regulates the activity of mTORC2 (complex) by chemical activation. PMID 26293922
[this small molecule] up-regulates the activity of AKT (protein family) by relocalization. PMID 23633519, PMID 23119004
[this small molecule] up-regulates AKT (protein family) by relocalization. PMID 8645147
[this small molecule] up-regulates the activity of AKT1 by relocalization. PMID 21798082, PMID 23633519, PMID 23119004
[this small molecule] up-regulates the activity of PDPK1 by relocalization. PMID 21798082, PMID 9637919
[this small molecule] up-regulates the quantity of ZFYVE26 by relocalization. PMID 20208530

Regulator: PIP3
Identifier: CHEBI:16618